Curated chemical-gene interactions, Comparative Toxicogenomics Database
Organism: organism not stated

Interactions in context:
- the compound inhibits the reaction [oxophenylarsine results in decreased activity of PRL protein] (PMID 7648427)

Compound: Dimercaprol (MeSH D004112)
